4-aminobenzoate,NADPH:oxygen oxidoreductase (1-hydroxylating, decarboxylating)
KEGG reaction R02562

Equation
4-Aminobenzoate + Oxygen + NADPH + H+ <=> 4-Hydroxyaniline + CO2 + NADP+ + H2O

Compounds
- H2O (C00001, H2O)
- NADPH (C00005, C21H30N7O17P3)
- NADP+ (C00006, C21H29N7O17P3)
- Oxygen (C00007, O2)
- CO2 (C00011, CO2)
- H+ (C00080, H)
- 4-Aminobenzoate (C00568, C7H7NO2)
- 4-Hydroxyaniline (C02372, C6H7NO)

Substrate-product pairs
- NADPH / NADP+ (RC00001)
- 4-Aminobenzoate / 4-Hydroxyaniline (RC00115)

Pathways
- Aminobenzoate degradation (map00627)
- Microbial metabolism in diverse environments (map01120)

Enzymes
- 4-aminobenzoate 1-monooxygenase (EC 1.14.13.27)

Comment
- NADH (see R02561)

Cross-references
- RHEA: 11059
